Solasodine (cpd07708) in ModelSEED biochemistry

formula C27H44NO2, charge 1, mass 413.0; SMILES C[C@@H]1CC[C@@]2([NH2+]C1)O[C@H]1C[C@H]3[C@@H]4CC=C5C[C@@H](O)CC[C@]5(C)[C@H]4CC[C@]3(C)[C@H]1[C@@H]2C; InChIKey KWVISVAMQJWJSZ-VKROHFNGSA-O

Synonyms: (25R)-3beta-hydroxy-22alpha-spirosol-5-en-28-ium; (2S,2'R,4aR,4bS,5'R,6aS,6bR,7S,9aS,10aS,10bS)-2-hydroxy-4a,5',6a,7-tetramethyl-1,2,3,4,4a,4b,5,6,6a,6b,7,9a,10,10a,10b,11-hexadecahydrospiro[naphtho[2',1':4,5]indeno[2,1-b]furan-8,2'-piperidinium]; dehydrotomatidine; purapuridine; solancarpidine; solasod-5-en-3beta-ol; solasod-5-en-3beta-ol(1+); solasodin

KEGG C10822; MetaCyc CPD-13080; ChEBI 145043

Formed in:
- 26-Hydroxycholesterol <=> Solasodine (rxn12149)
- 26-amino-furostanol => H2O + Solasodine (rxn58902)
Consumed in:
- Solasodine + UDP-GLUCOSE <=> UDP + H+ + beta-D-glucopyranoside, (3beta,22alpha,25R)-spirosol-5-en-3-yl (rxn22406, EC 2.4.1.173)
- UDP-glucose + Solasodine <=> UDP + H+ + beta-D-glucopyranoside, (3beta,22alpha,25R)-spirosol-5-en-3-yl (rxn37104, EC 2.4.1.173)
- UDP-glucose + Solasodine <=> UDP + H+ + solasodine 3-beta-D-glucoside (rxn55135)
- NADP + Solasodine <=> NADPH + H+ + solasod-4-en-3-one (rxn57373)
- Solasodine + UDP-D-galactopyranose <=> UDP + H+ + solasodine 3-O-beta-D-galactoside (rxn60378)